Desensitization, Nicotinic acetylcholine receptor leads to Altered, Ca2+-calmodulin activated signal transduction
Key event relationship 1309, AOP-Wiki
Upstream event: Desensitization, Nicotinic acetylcholine receptor
Downstream event: Altered, Ca2+-calmodulin activated signal transduction

Part of:
- Nicotinic acetylcholine receptor activation contributes to abnormal foraging and leads to colony loss/failure via abnormal role change within caste (AOP 88)
- Nicotinic acetylcholine receptor activation followed by desensitization contributes to abnormal foraging and directly leads to colony loss/failure (AOP 89)